# Candesartan
KEGG compound C07468

Properties:
  Formula: C24H20N6O3
  Exact mass: 440.1597
  Mol weight: 440.45

Classification:
  Prodrugs [br08324.html]

Comment:
  Same as: D00522

Cross-references:
  CAS: 139481-59-7
  PubChem: 9671
  ChEBI: 3347
  NIKKAJI: J540.291C
